β-caryophyllene biosynthesis

Organisms with evidence: Arabidopsis thaliana, Zea mays, Artemisia annua, Cannabis sativa, Cucumis sativus, Oryza sativa, Syzygium aromaticum, Zea luxurians, Zea mays, Zea mays, Zea mays, Zea mays
Source: PlantCyc 17.0

Identifier: PWY-6275
Pathway class: Sesquiterpenoid Biosynthesis
Linked pathways: (2E,6E)-farnesyl pyrophosphate -> trans, trans-farnesyl pyrophosphate biosynthesis
Expected taxonomic range: Viridiplantae
References: PMID 18296628, 18574142, 16226832

Summary:
beta-caryophyllene is bicyclic sesquiterpenoid found in the essential oils of Cannabis sativa, Clove and rosemary. The beta-caryophyllene is the first dietary cannabinoid approved by FDA. It selectively binds to the cannabinoid receptor type 1 (CB1) and (CB2). It is used in the treatment regimens of inflamation, pain, osteoporosis and atheroscelerosis [PMID 18574142]. (E)-BCP is identified as a functional nonpsychoactive CB2 receptor ligand in foodstuff and as a macrocyclic antiinflammatory cannabinoid in Cannabis [PMID 18574142]. As a component of clove oil extracted from syzigium, used in herbal medicine to treat pain, it is shown to posses aneasthetic activity [PMID 11482764]. Since it is extensively used as a fragrance chemical in food and cosmetics, its allergen potential was evaluated and shown that it rapidly oxidizes upon exposure to air and the caryophyllene oxide can be a mild skin allergen [PMID 16226832]. The enzyme that catalyzes the cyclization of FPP to form beta-caryophyllene has been characterized from a number of plant species included maize where it has been shown that this trait was lost and regained during cycles of domestication [PMID 18296628].

Steps:
1. (2E,6E)-farnesyl pyrophosphate => (-)-β-elemene + pyrophosphate (EC 4.2.3; RXN-8432)
   enzyme: (E)-beta-caryophyllene/beta-elemene synthase [Oryza sativa], encoded by OsTPS3; evidence: PMID 17524436. Note: A cDNA clone was isolated from Oryza sativa. The cDNA was functionaly expressed in vitro and in transgenic Arabidopsis plants. The gene encoded a terpene synthase that catalyzed the formation of volatile sesquiterpenoids Betacary, alpha humulene and beta-elemene. Its expresion followed a circadian rhythm and was expressed in higher quantitites in response to Methyl jasmonate treatment and wound induction.
   enzyme: β-elemene synthase [Arabidopsis thaliana], encoded by AT5G23960; evidence: PMID 12566586, 15918888. Note: The terpene synthase coded by AT523960 in Arabidopsis thaliana produces a number of volatile sesquiterpenes from farnesyl diphosphate. The variety of products can be accounted for by rearrangements in unstable intermediates. The major product is (E)-β-caryophyllene, while 3 other identified compounds and 1 unidentified compound are also produced.
2. (2E,6E)-farnesyl pyrophosphate => α-humulene + pyrophosphate (EC 4.2.3.104; RXN-8415)
   enzyme: α-humulene synthase [Abies grandis], encoded by f-δsel1 (AG4); evidence: PMID 9442047. Note: δ-Selinene synthase is primarily involved in the biosynthesis of sesquiterpenes in Abies grandis (Grand Fir) but has been shown to produce a range of monoterpenes when incubated in the presence of geranyl diphosphate. Sesquiterpenes detected (in decreasing amounts): (+)-δ-selinene (25.3%), (E,E)-germacrene B (17.4%), guaia-6,9-diene (9.7%), germacrene A (6.7%), (+)-δ-amorphene (6.4%), germacrene C (3.4%), (-)-α-amorphene (2.7%), α-selinene (1.7%), (-)-β-caryophyllene (1.5%), (+)-δ-cadinene (1.4%), (Z,E)-germacrene B (1.3% tentative assignment), seli-3,7(11)-diene (1.2%), (-)-germacrene D (0.8%), α-humulene (0.7%), (S)-β-bisabolene (0.7%), sibirene (0.7%), α-guaiene (0.2%), (+)-α-cadinene (0.2%), α-ylangene (0.1%) and α-copaene (0.1%). Several additional unknown sesquiterpenes were detected in minor amounts (less than 1%). Monoterpenes detected (in decreasing amounts): (4S)-limonene (41.2%), (Z)-β-ocimene (22.4%), β-myrcene (15.1%), terpinolene (9.3%), (E)-β-ocimene (6.0%), α-terpinene (3.6%), γ-terpinene (2.4%) and several others detected in minor amounts (less than 1%).
   enzyme: (E)-beta-caryophyllene/beta-elemene synthase [Oryza sativa], encoded by OsTPS3; evidence: PMID 17524436. Note: A cDNA clone was isolated from Oryza sativa. The cDNA was functionaly expressed in vitro and in transgenic Arabidopsis plants. The gene encoded a terpene synthase that catalyzed the formation of volatile sesquiterpenoids Betacary, alpha humulene and beta-elemene. Its expresion followed a circadian rhythm and was expressed in higher quantitites in response to Methyl jasmonate treatment and wound induction.
   enzyme: α-humulene synthase [Solanum lycopersicum], encoded by CAHS. Note: A new sesquiterpene synthase was isolated and characterized from Solanum lycopersicum using the shotgun proteomics approach to analyse the secondary metabolites within trichomes of Solanum lycopersicum. The expressed sequence tag, combined with proteomics data and metabolite analysis yeilded a terpene synthase that catalyzed the formation of (-)-β-caryophyllene and α-humulene from (2E,6E)-farnesyl diphosphate [PMID 20431087].
   enzyme: alpha-humulene synthase [Setaria italica], encoded by Seita.7G013300, Seita.9G405400
   enzyme: alpha-humulene synthase [Zingiber zerumbet], encoded by zss1; evidence: PMID 18273640. Note: A cDNA clone was isolated from Shampoo ginger leaves. The cDNA was recombinantly expressed and functionally characterised from E.coli. The cDNA encoded an enzyme with homology to terpene synthases. It was shown to catalyze the conversion of FPP into a major product alpha-humulene and a minor product beta-caryophyllene.
   enzyme: α-humulene synthase [Arabidopsis thaliana], encoded by AT5G23960; evidence: PMID 12566586, 15918888. Note: The terpene synthase coded by AT523960 in Arabidopsis thaliana produces a number of volatile sesquiterpenes from farnesyl diphosphate. The variety of products can be accounted for by rearrangements in unstable intermediates. The major product is (E)-β-caryophyllene, while 3 other identified compounds and 1 unidentified compound are also produced.
3. (2E,6E)-farnesyl pyrophosphate => (-)-β-caryophyllene + pyrophosphate (EC 4.2.3.57; RXN-8414)
   enzyme: (E)-beta-caryophyllene synthase [Zea mays], encoded by TPS23. Note: A cDNA clone was isolated from Zea mays subsp huehuetenangensis and its wild relatives including Teosinte, the cDNA was functionally characterized and the expressed protein was a terpene synthase. This enzyme is produced in the root in response to wound damage by a pest and in the leaves as a response to the leptodteran infestation. This protein has been positively selected in maize species [PMID 18296628]
   enzyme: beta-caryophyllene synthase [Cucumis sativus], encoded by bcp; evidence: PMID 15310834. Note: A cDNA was isolated from leaves of cucumis plants that had been exposed to spider mite infection and treatment with jasmonic acid to induce sesquiterpenoid production. The cDNA was functionally expressed in E.coli and shown to be a terepen synthase. This enzyme catalyzed the conversion of FPP into beta-caryophyllene.
   enzyme: (E)-beta-caryophyllene synthase [Zea luxurians], encoded by tps23. Note: A cDNA clone was isolated from Zea luxurians and its wild relatives including Teosinte, the cDNA was functionally characterized and the expressed protein was a terpene synthase. This enzyme is produced in the root in response to wound damage by a pest and in the leaves as a response to the leptodteran infestation. This protein has been positively selected in maize species [PMID 18296628]
   enzyme: (E)-β-caryophyllene synthase [Abies grandis], encoded by f-δsel1 (AG4); evidence: PMID 9442047. Note: δ-Selinene synthase is primarily involved in the biosynthesis of sesquiterpenes in Abies grandis (Grand Fir) but has been shown to produce a range of monoterpenes when incubated in the presence of geranyl diphosphate. Sesquiterpenes detected (in decreasing amounts): (+)-δ-selinene (25.3%), (E,E)-germacrene B (17.4%), guaia-6,9-diene (9.7%), germacrene A (6.7%), (+)-δ-amorphene (6.4%), germacrene C (3.4%), (-)-α-amorphene (2.7%), α-selinene (1.7%), (-)-β-caryophyllene (1.5%), (+)-δ-cadinene (1.4%), (Z,E)-germacrene B (1.3% tentative assignment), seli-3,7(11)-diene (1.2%), (-)-germacrene D (0.8%), α-humulene (0.7%), (S)-β-bisabolene (0.7%), sibirene (0.7%), α-guaiene (0.2%), (+)-α-cadinene (0.2%), α-ylangene (0.1%) and α-copaene (0.1%). Several additional unknown sesquiterpenes were detected in minor amounts (less than 1%). Monoterpenes detected (in decreasing amounts): (4S)-limonene (41.2%), (Z)-β-ocimene (22.4%), β-myrcene (15.1%), terpinolene (9.3%), (E)-β-ocimene (6.0%), α-terpinene (3.6%), γ-terpinene (2.4%) and several others detected in minor amounts (less than 1%).
   enzyme: (E)-beta-caryophyllene/beta-elemene synthase [Oryza sativa], encoded by OsTPS3; evidence: PMID 17524436. Note: A cDNA clone was isolated from Oryza sativa. The cDNA was functionaly expressed in vitro and in transgenic Arabidopsis plants. The gene encoded a terpene synthase that catalyzed the formation of volatile sesquiterpenoids Betacary, alpha humulene and beta-elemene. Its expresion followed a circadian rhythm and was expressed in higher quantitites in response to Methyl jasmonate treatment and wound induction.
   enzyme: caryophyllene synthase [Solanum lycopersicum], encoded by CAHS. Note: A new sesquiterpene synthase was isolated and characterized from Solanum lycopersicum using the shotgun proteomics approach to analyse the secondary metabolites within trichomes of Solanum lycopersicum. The expressed sequence tag, combined with proteomics data and metabolite analysis yeilded a terpene synthase that catalyzed the formation of (-)-β-caryophyllene and α-humulene from (2E,6E)-farnesyl diphosphate [PMID 20431087].
   enzyme: beta-caryophyllene synthase [Artemisia annua], encoded by QHS1; evidence: PMID 12409018. Note: A cDNA clone was isolated from the sweet worm plant Artemesia annua. The cDNA caled QHS1 was recombinantly expresed in E.coli and the the protein functionally characterized. The protein was a terpene synthase and catalyzed the conversion of the FPP into beta-caryophyllene. This olefin is an important constituent in Artemsia oil.
   enzyme: (-)-beta-caryophyllene synthase [Setaria italica], encoded by Seita.7G146000, Seita.7G013300, Seita.9G405400, Seita.7G145900, Seita.6G068100, Seita.6G068400, Seita.6G068300
   enzyme: alpha-humulene synthase [Zingiber zerumbet], encoded by zss1; evidence: PMID 18273640. Note: A cDNA clone was isolated from Shampoo ginger leaves. The cDNA was recombinantly expressed and functionally characterised from E.coli. The cDNA encoded an enzyme with homology to terpene synthases. It was shown to catalyze the conversion of FPP into a major product alpha-humulene and a minor product beta-caryophyllene.
   enzyme: (E)-beta-caryophyllene synthase [Zea mays], encoded by tps23. Note: A cDNA clone was isolated from Zea mays and its wild relatives including Teosinte, the cDNA was functionally characterized and the expressed protein was a terpene synthase. This enzyme is produced in the root in response to wound damage by a pest and in the leaves as a response to the leptodteran infestation. This protein has been positively selected in maize species [PMID 18296628]
   enzyme: (E)-β-caryophyllene synthase [Arabidopsis thaliana], encoded by AT5G23960; evidence: PMID 12566586, 15918888. Note: The terpene synthase coded by AT523960 in Arabidopsis thaliana produces a number of volatile sesquiterpenes from farnesyl diphosphate. The variety of products can be accounted for by rearrangements in unstable intermediates. The major product is (E)-β-caryophyllene, while 3 other identified compounds and 1 unidentified compound are also produced.
   follows step 1

Genes (16): OsTPS3, AT5G23960, f-δsel1, CAHS, Seita.7G013300, Seita.9G405400, zss1, TPS23, bcp, tps23, QHS1, Seita.7G146000, Seita.7G145900, Seita.6G068100, Seita.6G068400, Seita.6G068300
